Enhancement of drug sensitivity via molecular therapies targeting tumor growth and antitumor immunity
Impact of Complex Apoptotic Signaling Pathways on Cancer Cell Sensitivity to Therapy. Ryungsa Kim, et al. Cancers (Basel). 2024 Mar;16(5). PMC10930821, F6

The enhancement of drug sensitivity via molecular therapies targeting tumor growth and antitumor immunity. Human epidermal growth factor receptor (HER) 2- and HER3-targeted antibody–drug conjugate (ADC) products, including topoisomerase I (Topo I) inhibitors such as trastuzumab deluxecan (T-DXd) and patritumab deluxecan (HER3-DXd), have considerable antitumor effects in patients who have undergone HER2-targeted therapy. These ADCs are internalized into cancer cells and release Topo I inhibitors that are not cross-resistant to anthracyclines and taxanes, leading to cell death. The released payload penetrates adjacent cancer cells through a bystander effect. The ADC sacituzumab govitecan targets trophoblast antigen 2 (Trop-2), a surface protein bound to the Topo I inhibitor SN-38, which is released intracellularly and extracellularly. Cell cycle inhibitors targeting cyclin-dependent kinase 4/6 (CDK4/6) in the G1–S phase transition have shown promise when used in combination with endocrine therapy for patients with hormone receptor (HR)-positive HER2-negative breast cancer. The development of cancer stem cells (CSCs) with persisting drug resistance is a major obstacle in chemotherapy. CSC-targeting therapies, which target several signaling pathways involved in cancer survival, may be employed effectively in combination with conventional therapy to eradicate residual tumor cells for the curing of cancer. The combined use of anticancer drugs and immune checkpoint inhibitors, such as anti-programmed cell death 1 (PD-1), anti-programed cell death ligand 1 (PD-L1), and anti-cytotoxic T lymphocyte antigen-4 (CTLA-4) antibodies, enhances therapeutic efficacy by increasing antitumor immune activity. Abbreviations: MHC, major histocompatibility complex; TCR, T-cell receptor; APC, antigen-presenting cell. This figure was custom-made by Wiley Editing Services based on our freehand drawing

Automatic matches of the figure's words to Homo sapiens gene names (unchecked): CD86, CD80, CDK4, CDK6
